Organism: Nitrosomonas europaea (strain ATCC 19718 / CIP 103999 / KCTC 2705 / NBRC 14298)

Sub-pathway: menaquinol from 1,4-dihydroxy-2-naphthoate
Step 2 of 2: Ubiquinone/menaquinone biosynthesis C-methyltransferase UbiE, gene ubiE (NE1146), UniProt Q81ZZ8, EC 2.1.1.163, 2.1.1.201
  a 2-demethylmenaquinol + S-adenosyl-L-methionine = a menaquinol + S-adenosyl-L-homocysteine + H(+) [RHEA:42640]
  a 2-methoxy-6-(all-trans-polyprenyl)benzene-1,4-diol + S-adenosyl-L-methionine = a 5-methoxy-2-methyl-3-(all-trans-polyprenyl)benzene-1,4-diol + S-adenosyl-L-homocysteine + H(+) [RHEA:28286]
  Function: Methyltransferase required for the conversion of demethylmenaquinol (DMKH2) to menaquinol (MKH2) and the conversion of 2-polyprenyl-6-methoxy-1,4-benzoquinol (DDMQH2) to 2-polyprenyl-3-methyl-6-methoxy-1,4-benzoquinol (DMQH2).
  Evidence for the pathway: by sequence model

Pathway: menaquinone biosynthesis (quinol/quinone metabolism) in Nitrosomonas europaea (strain ATCC 19718 / CIP 103999 / KCTC 2705 / NBRC 14298).
